Citrate cycle (TCA cycle) in Kluyveromyces lactis NRRL Y-1140
Subsystem of OptFlux repository model iOD907, a genome-scale metabolic model of Kluyveromyces lactis NRRL Y-1140. It holds 10 reactions and 12 genes.

1. R01899 C3 (Isocitrate+NADP+=>Oxalosuccinate+NADPH+H+), EC 1.1.1.42
   C00311 Isocitrate + C00006 NADP+ -> C05379 Oxalosuccinate + C00005 NADPH + C00080 H+  (cytoplasmic)
   Genes: IDP1_KLULA_KLLA0B03355g or IDP2_KLULA_KLLA0F12342g

2. R00268 C3 (Oxalosuccinate=>2-Oxoglutarate+CO2), EC 1.1.1.42
   C05379 Oxalosuccinate -> C00026 2-Oxoglutarate + C00011 CO2  (cytoplasmic)
   Genes: IDP1_KLULA_KLLA0B03355g or IDP2_KLULA_KLLA0F12342g

3. R01899 C4 (Isocitrate+NADP+=>Oxalosuccinate+NADPH+H+), EC 1.1.1.42
   C00311 Isocitrate + C00006 NADP+ -> C05379 Oxalosuccinate + C00005 NADPH + C00080 H+  (mitochondrial)
   Genes: IDP1_KLULA_KLLA0B03355g or IDP2_KLULA_KLLA0F12342g

4. R00268 C4 (Oxalosuccinate=>2-Oxoglutarate+CO2), EC 1.1.1.42
   C05379 Oxalosuccinate -> C00026 2-Oxoglutarate + C00011 CO2  (mitochondrial)
   Genes: IDP1_KLULA_KLLA0B03355g or IDP2_KLULA_KLLA0F12342g

5. R00621 C4 (2-Oxoglutarate+Thiamindiphosphate=>3-Carboxy-1-hydroxypropyl-ThPP+CO2), EC 1.2.4.2
   C00026 2-Oxoglutarate + C00068_Thiamin diphosphate_C12H19N4O7P2S -> C05381 3-Carboxy-1-hydroxypropyl-ThPP + C00011 CO2  (mitochondrial)
   Genes: KGD1_KLULA_KLLA0F04477g

6. R03316 C4 (3-Carboxy-1-hydroxypropyl-ThPP+EnzymeN6-(lipoyl)lysine=>[Dihydrolipoyllysine-residuesuccinyltransferase]S-succinyldihydrolipoyllysine+Thiamindiphosphate), EC 1.2.4.2
   C15972_Enzyme N6-(lipoyl)lysine_C8H14NOS2R + C05381 3-Carboxy-1-hydroxypropyl-ThPP -> C00068_Thiamin diphosphate_C12H19N4O7P2S + C16254_[Dihydrolipoyllysine-residue succinyltransferase] S-succinyldihydrolipoyllysine_C12H20NO4S2R  (mitochondrial)
   Genes: KGD1_KLULA_KLLA0F04477g

7. R02570 C4 (CoA+[Dihydrolipoyllysine-residuesuccinyltransferase]S-succinyldihydrolipoyllysine=>Succinyl-CoA+EnzymeN6-(dihydrolipoyl)lysine), EC 2.3.1.61
   C00010 CoA + C16254_[Dihydrolipoyllysine-residue succinyltransferase] S-succinyldihydrolipoyllysine_C12H20NO4S2R -> C00091 Succinyl-CoA + C15973_Enzyme N6-(dihydrolipoyl)lysine_C8H16NOS2R  (mitochondrial)
   Genes: KGD2_KLULA_KLLA0D16522g

8. R00727 C4 (ITP+Succinate+CoA<=>IDP+Orthophosphate+Succinyl-CoA), EC 6.2.1.4
   C00010 CoA + C00042 Succinate + C00081 ITP <-> C00104 IDP + C00091 Succinyl-CoA + C00009 Orthophosphate  (mitochondrial)
   Genes: LSC2_KLULA_KLLA0A05478g and LSC1_KLULA_KLLA0E03235g

9. R00709 C4 (Isocitrate+NAD+=>2-Oxoglutarate+CO2+NADH+H+), EC 1.1.1.41
   C00003 NAD+ + C00311 Isocitrate -> C00026 2-Oxoglutarate + C00011 CO2 + C00004 NADH + C00080 H+  (mitochondrial)
   Genes: IDH1_KLLA0F04103g or IDH2_KLLA0E03125g

10. R02164 C4 (Ubiquinone+Succinate<=>Ubiquinol+Fumarate), EC 1.3.5.1
   C00399 Ubiquinone C14H18O4(C5H8)n + C00042 Succinate <-> C00122 Fumarate + C00390 Ubiquinol C14H20O4(C5H8)n  (mitochondrial)
   Genes: SDH2_KLULA_KLLA0E00683g and SDH1_KLULA_KLLA0D04444g and SDH4_KLULA_KLLA0D18117g and SDH3_KLULA_KLLA0E12123g